Protein: THBS1 (thrombospondin 1)
Species: Homo sapiens
Database: PhosphoSitePlus regulatory sites
Protein type: Inhibitor; Motility/polarity/chemotaxis
UniProt: P07996

Modified sites with a known effect (2):
- K173 ubiquitylation: QLYIDCEkMENAELD | function: protein degradation | PMID 26676607
- K472 ubiquitylation: PSPQMNGkPCEGEAR | domain TSP_1 | function: protein degradation | PMID 26676607
